Curated chemical-gene interactions, Comparative Toxicogenomics Database
Organism: Homo sapiens

The compound results in decreased expression of protein:
- BIRC2, BIRC3, BIRC5, CCND1, RIPK1, RIPK3, SQSTM1, XIAP (PMID 37466199)

The compound results in increased phosphorylation of protein:
- AKT1 (PMID 37466199)

The compound results in increased expression of protein:
- CDKN1A (PMID 37466199)

The compound results in increased lipidation of protein:
- MAP1LC3B (PMID 37466199)

The compound affects the phosphorylation of protein:
- PIK3R1 (PMID 37466199)

Interactions in context:
- the compound results in decreased expression of and results in increased cleavage of CASP3 protein (PMID 37466199)
- Chloroquine promotes the reaction [the compound results in increased lipidation of MAP1LC3B protein] (PMID 37466199)
- the compound results in decreased expression of and results in increased cleavage of PARP1 protein (PMID 37466199)

Effects on cell and tissue processes:
- 2-(4-morpholinyl)-8-phenyl-4H-1-benzopyran-4-one inhibits the reaction [the compound results in increased apoptotic process], in A549 Cells (PMID 37466199)
- 2-(4-morpholinyl)-8-phenyl-4H-1-benzopyran-4-one inhibits the reaction [the compound results in increased apoptotic process], in Lung, Cell Line, Tumor (PMID 37466199)
- Chloroquine promotes the reaction [the compound results in increased apoptotic process], in A549 Cells (PMID 37466199)
- Chloroquine promotes the reaction [the compound results in increased apoptotic process], in Lung, Cell Line, Tumor (PMID 37466199)
- the compound results in increased apoptotic process, in A549 Cells (PMID 37466199)
- the compound results in increased apoptotic process, in Lung, Cell Line, Tumor (PMID 37466199)
- 2-(4-morpholinyl)-8-phenyl-4H-1-benzopyran-4-one inhibits the reaction [the compound results in decreased cell population proliferation], in A549 Cells (PMID 37466199)
- 2-(4-morpholinyl)-8-phenyl-4H-1-benzopyran-4-one inhibits the reaction [the compound results in decreased cell population proliferation], in Lung, Cell Line, Tumor (PMID 37466199)
- Chloroquine promotes the reaction [the compound results in decreased cell population proliferation], in A549 Cells (PMID 37466199)
- Chloroquine promotes the reaction [the compound results in decreased cell population proliferation], in Lung, Cell Line, Tumor (PMID 37466199)
- the compound results in decreased cell population proliferation, in A549 Cells (PMID 37466199)
- the compound results in decreased cell population proliferation, in Lung, Cell Line, Tumor (PMID 37466199)
- [Wortmannin co-treated with 2-(4-morpholinyl)-8-phenyl-4H-1-benzopyran-4-one] inhibits the reaction [the compound results in decreased cell population proliferation], in A549 Cells (PMID 37466199)
- [Wortmannin co-treated with 2-(4-morpholinyl)-8-phenyl-4H-1-benzopyran-4-one] inhibits the reaction [the compound results in decreased cell population proliferation], in Lung, Cell Line, Tumor (PMID 37466199)
- 2-(4-morpholinyl)-8-phenyl-4H-1-benzopyran-4-one inhibits the reaction [the compound results in decreased cellular metabolic process], in A549 Cells (PMID 37466199)
- 2-(4-morpholinyl)-8-phenyl-4H-1-benzopyran-4-one inhibits the reaction [the compound results in decreased cellular metabolic process], in Lung, Cell Line, Tumor (PMID 37466199)
- Chloroquine promotes the reaction [the compound results in decreased cellular metabolic process], in A549 Cells (PMID 37466199)
- Chloroquine promotes the reaction [the compound results in decreased cellular metabolic process], in Lung, Cell Line, Tumor (PMID 37466199)
- the compound results in decreased cellular metabolic process, in A549 Cells (PMID 37466199)
- the compound results in decreased cellular metabolic process, in Lung, Cell Line, Tumor (PMID 37466199)
- Wortmannin inhibits the reaction [the compound results in decreased cellular metabolic process], in A549 Cells (PMID 37466199)
- Wortmannin inhibits the reaction [the compound results in decreased cellular metabolic process], in Lung, Cell Line, Tumor (PMID 37466199)
- 2-(4-morpholinyl)-8-phenyl-4H-1-benzopyran-4-one inhibits the reaction [[the compound affects mitotic cell cycle process] which results in increased G2/M transition of mitotic cell cycle], in A549 Cells (PMID 37466199)
- 2-(4-morpholinyl)-8-phenyl-4H-1-benzopyran-4-one inhibits the reaction [[the compound affects mitotic cell cycle process] which results in increased G2/M transition of mitotic cell cycle], in Lung, Cell Line, Tumor (PMID 37466199)
- [the compound affects mitotic cell cycle process] which results in increased G2/M transition of mitotic cell cycle, in A549 Cells (PMID 37466199)
- [the compound affects mitotic cell cycle process] which results in increased G2/M transition of mitotic cell cycle, in Lung, Cell Line, Tumor (PMID 37466199)
- Wortmannin inhibits the reaction [[the compound affects mitotic cell cycle process] which results in increased G2/M transition of mitotic cell cycle], in A549 Cells (PMID 37466199)
- Wortmannin inhibits the reaction [[the compound affects mitotic cell cycle process] which results in increased G2/M transition of mitotic cell cycle], in Lung, Cell Line, Tumor (PMID 37466199)
- the compound affects mitotic cell cycle process, in A549 Cells (PMID 37466199)
- the compound affects mitotic cell cycle process, in Lung, Cell Line, Tumor (PMID 37466199)
- the compound affects reactive oxygen species metabolic process, in A549 Cells (PMID 37466199)
- the compound affects reactive oxygen species metabolic process, in Lung, Cell Line, Tumor (PMID 37466199)
- [the compound affects reactive oxygen species metabolic process] which results in increased abundance of Reactive Oxygen Species, in A549 Cells (PMID 37466199)
- [the compound affects reactive oxygen species metabolic process] which results in increased abundance of Reactive Oxygen Species, in Lung, Cell Line, Tumor (PMID 37466199)

Compound: palmitoyl glycerol (MeSH C027735)
